Caption: Ceramide biosynthesis pathways and their subcellular localization. Ceramide is synthesized by three pathways; the de novo pathway; the sphingomyelin pathway; and the salvage/recycling pathway. The de novo synthesis pathway (endoplasmic reticulum), begins by the condensation of serine with palmitoyl-CoA by serine palmitoyltransferase into dihydrosphingosine. Next, dihydrosphingosine is converted into ceramide. In the salvage pathway, sphingosine is metabolized into ceramide by ceramide synthase, and glucosylceramide is degraded into ceramide by glucosylceramidase. The recycling pathway is accountable for the cycling among ceramide and complex sphingolipids. In the sphingomyelin hydrolysis pathway, plasma membrane sphingomyelin is hydrolyzed into ceramide by sphingomyelinase. Inhibitors of ceramides metabolism are shown in red. Cytopl, cytoplasm; ER, endoplasmic reticulum; lys, lysosome; PM, plasma membrane; SMase, sphingomyelinase; SM synthase, sphingomyelin synthase; SPT, serine palmitoyltransferase.
Paper: The Role of Ceramides in Insulin Resistance. Emilia Sokolowska, et al. Front Endocrinol (Lausanne). 2019;10:577. PMC6712072, Figure 3
Pathway figure: Ceramide biosynthesis pathways and their subcellular localization
